Type: peptide

Targets:
1. Interleukin-4 receptor type I [IL4R|IL2RG] (agonist; human)
2. Interleukin-4 receptor type II [IL4R|IL13RA1] (agonist; human)

Ligand: IL-4